Pathway figure: Gene regulatory network (GRN) inferred for members from the TP53 pathway
Paper: Dose and Time Dependencies in Stress Pathway Responses during Chemical Exposure: Novel Insights from Gene Regulatory Networks. Terezinha M. Souza, et al. Front Genet. 2017;8:142. PMC5649202, FIGURE 4
Text mining of the figure suggests these Homo sapiens genes: MDM2, SESN1, DDB2, SFN, TP53, CD82, APAF1, CCND2, ATM, BID, ATR, PERP, BAX, RRM2B, IGF1, GORAB, GADD45G, TSC2, GADD45B, CCNB1, PPM1D, TP73, FAS, CCNB2, EI24, SERPINE1, CYCS, CCNE1, CDK1

Caption: Gene regulatory network (GRN) inferred for members from the TP53 pathway. Red-colored edges: interactions predicted for carcinogenic group; Blue-colored edges: interactions predicted for drug-induced liver injury (DILI) group. Cluster in the upper section indicate starting nodes, while clusters in the lower section are comprised of target genes specific to each chemical group.
